ModelSEED model template for Gram-positive bacteria, version 7. Each reaction is followed by the functional roles that bring it into a model.

NADP + dTDP-6-deoxy-L-talose <=> NADPH + H+ + dTDP-4-oxo-L-rhamnose (rxn02002; conditional)
2 S-Adenosyl-L-methionine + dTDP-3-amino-3,4,6-trideoxy-alpha-D-glucose <=> 2 S-Adenosyl-homocysteine + 2 H+ + dTDP-alpha-D-desosamine (rxn03814; conditional)
NADP + dTDP-D-fucose <=> NADPH + H+ + dTDP-4-oxo-6-deoxy-D-glucose (rxn03957; conditional)
dTDP-4-oxo-6-deoxy-D-glucose <=> dTDP-3-oxo-6-deoxy-alpha-D-glucose (rxn03806; conditional)
dTDP-4-amino-4,6-dideoxy-D-glucose <=> NH3 + dTDP-3-oxo-4,6-dideoxy-D-glucose (rxn14293; conditional)
L-Glutamate + dTDP-3-oxo-4,6-dideoxy-D-glucose <=> 2-Oxoglutarate + dTDP-3-amino-3,4,6-trideoxy-D-glucose (rxn04288; conditional)
2-Oxoglutarate + dTDP-4-amino-4,6-dideoxy-D-glucose <=> L-Glutamate + dTDP-4-oxo-6-deoxy-D-glucose (rxn01999; conditional)
  requires: dTDP-4-amino-4,6-dideoxy-D-glucose transaminase (EC 2.6.1.33)
L-Glutamate + dTDP-3-oxo-6-deoxy-D-glucose <=> 2-Oxoglutarate + dTDP-3-amino-3,6-dideoxy-D-glucose (rxn04285; conditional)
2 S-Adenosyl-L-methionine + dTDP-3-amino-3,6-dideoxy-D-glucose <=> 2 S-Adenosyl-homocysteine + 2 H+ + dTDP-D-mycaminose (rxn04301; conditional)
dTDP-4-oxo-6-deoxy-D-glucose <=> H2O + H+ + dTDP 1-ester with (6R)-5,6-dihydro-4-hydroxy-6-methyl-5-oxo-2H-pyran (rxn04290; gapfilling)
NADPH + 2 H+ + dTDP 1-ester with (6R)-5,6-dihydro-4-hydroxy-6-methyl-5-oxo-2H-pyran <=> NADP + dTDP-4-oxo-2,6-dideoxy-D-allose (rxn04291; gapfilling)
dTDP-4-oxo-2,6-dideoxy-D-allose <=> dTDP-4-oxo-2,6-dideoxy-L-mannose (rxn04295; gapfilling)
NADPH + H+ + dTDP-4-oxo-2,6-dideoxy-L-mannose <=> NADP + dTDP-L-olivose (rxn04296; gapfilling)
S-Adenosyl-L-methionine + dTDP-L-olivose <=> S-Adenosyl-homocysteine + H+ + dTDP-L-oleandrose (rxn04294; gapfilling)
NADPH + 2 H+ + dTDP 1-ester with (6R)-5,6-dihydro-4-hydroxy-6-methyl-5-oxo-2H-pyran <=> NADP + dTDP-4-oxo-2,6-dideoxy-D-glucose (rxn04292; gapfilling)
S-Adenosyl-L-methionine + dTDP-4-oxo-2,6-dideoxy-L-mannose <=> S-Adenosyl-homocysteine + H+ + dTDP-3-methyl-4-oxo-2,6-dideoxy-L-glucose (rxn04297; conditional)
NADPH + H+ + dTDP-3-methyl-4-oxo-2,6-dideoxy-L-glucose <=> NADP + dTDP-L-mycarose (rxn04298; gapfilling)
dTDP-4-oxo-6-deoxy-D-glucose <=> dTDP-4-oxo-6-deoxy-D-allose (rxn04299; conditional)
dTDP 1-ester with (6R)-5,6-dihydro-4-hydroxy-6-methyl-5-oxo-2H-pyran <=> dTDP 1-ester with (6S)-5,6-dihydro-4-hydroxy-6-methyl-5-oxo-2H-pyran (rxn04302; gapfilling)
dTDP-4-oxo-2,6-dideoxy-L-mannose <=> dTDP 1-ester with 2,6-dideoxy-L-erythro-hexopyranos-3-ulose (rxn14295; conditional)
NADPH + H+ + dTDP-3-methyl-4-oxo-2,6-dideoxy-L-glucose <=> NADP + dTDP-beta-L-mycarose (rxn14389; gapfilling)

These steps belong to the pathway Polyketide sugar unit biosynthesis.